Ortholog: myosin regulatory light chain 9
KEGG ortholog K12755
Symbol: MYL9

## Pathways
  cGMP-PKG signaling pathway (map04022)
  cAMP signaling pathway (map04024)
  Vascular smooth muscle contraction (map04270)
  Axon guidance (map04360)
  Focal adhesion (map04510)
  IgSF CAM signaling (map04517)
  Adherens junction (map04520)
  Tight junction (map04530)
  Leukocyte transendothelial migration (map04670)
  Regulation of actin cytoskeleton (map04810)
  Motor proteins (map04814)
  Cytoskeleton in muscle cells (map04820)
  Oxytocin signaling pathway (map04921)
  Shigellosis (map05131)
  Salmonella infection (map05132)

## Diseases
  Megacystis microcolon intestinal hypoperistalsis syndrome (H01869)

## Functional classification
  KEGG Orthology (KO) > Brite Hierarchies > Protein families: signaling and cellular processes > Cytoskeleton proteins
  KEGG Orthology (KO) > Brite Hierarchies > Protein families: signaling and cellular processes > Exosome
  Cytoskeleton proteins > Eukaryotic cytoskeleton proteins > Actin filaments / Microfilaments > Actin-binding proteins > Myosins
  Exosome > Exosomal proteins > Exosomal proteins of hepatic cells

## Genes in model organisms
  Homo sapiens (human): MYL9
  Mus musculus (house mouse): Myl9
  Rattus norvegicus (rat): Myl9
  Danio rerio (zebrafish): myl9b, myl9a

## References
  Kumar CC et al. Characterization and differential expression of human vascular smooth muscle myosin light chain 2 isoform in nonmuscle cells. Biochemistry 28:4027-35 (1989) PMID:2526655
